Organism: Streptococcus pneumoniae (strain ATCC 700669 / Spain 23F-1)

Sub-pathway: chorismate from D-erythrose 4-phosphate and phosphoenolpyruvate
Step 2 of 7: 3-dehydroquinate synthase, gene aroB (SPN23F13410), UniProt B8ZKM4, EC 4.2.3.4
  7-phospho-2-dehydro-3-deoxy-D-arabino-heptonate = 3-dehydroquinate + phosphate [RHEA:21968]
  Cofactors: Co(2+), Zn(2+), NAD(+)
  Location: Cytoplasm
  Function: Catalyzes the conversion of 3-deoxy-D-arabino-heptulosonate 7-phosphate (DAHP) to dehydroquinate (DHQ).
  Evidence for the pathway: by sequence model
Step 3 of 7: 3-dehydroquinate dehydratase, gene aroD (SPN23F13430), UniProt B8ZKM6, EC 4.2.1.10
  3-dehydroquinate = 3-dehydroshikimate + H2O [RHEA:21096]
  Evidence for the pathway: by sequence model
Step 4 of 7: Shikimate dehydrogenase (NADP(+)), gene aroE (SPN23F13420), UniProt B8ZKM5, EC 1.1.1.25
  shikimate + NADP(+) = 3-dehydroshikimate + NADPH + H(+) [RHEA:17737]
  Evidence for the pathway: by sequence model
Step 6 of 7: 3-phosphoshikimate 1-carboxyvinyltransferase, gene aroA (SPN23F13370), UniProt B8ZKM0, EC 2.5.1.19
  3-phosphoshikimate + phosphoenolpyruvate => 5-O-(1-carboxyvinyl)-3-phosphoshikimate + phosphate [RHEA:21256]
  Location: Cytoplasm
  Function: Catalyzes the transfer of the enolpyruvyl moiety of phosphoenolpyruvate (PEP) to the 5-hydroxyl of shikimate-3-phosphate (S3P) to produce enolpyruvyl shikimate-3-phosphate and inorganic phosphate.
  Evidence for the pathway: by sequence model
Step 7 of 7: Chorismate synthase, gene aroC (SPN23F13400), UniProt B8ZKM3, EC 4.2.3.5
  5-O-(1-carboxyvinyl)-3-phosphoshikimate = chorismate + phosphate [RHEA:21020]
  Cofactors: FMNH2
  Function: Catalyzes the anti-1,4-elimination of the C-3 phosphate and the C-6 proR hydrogen from 5-enolpyruvylshikimate-3-phosphate (EPSP) to yield chorismate, which is the branch point compound that serves as the starting substrate for the three terminal pathways of aromatic amino acid biosynthesis. This reaction introduces a second double bond into the aromatic ring system.
  Evidence for the pathway: by sequence model

Pathway: chorismate biosynthesis (metabolic intermediate biosynthesis) in Streptococcus pneumoniae (strain ATCC 700669 / Spain 23F-1).
